Probable ABC transporter permease protein yphD (yphD, b2546, UniProt P77315)

Organism: Escherichia coli K-12 MG1655
Location: Cell inner membrane; Multi-pass membrane protein (Potential)
General function: Involved in transporter activity
Specific function: Probably part of the binding-protein-dependent transport system yphDEF. Probably responsible for the translocation of the substrate across the membrane

Gene Ontology:
Component: cell part; membrane
Function: transporter activity
Process: establishment of localization; transport

References:
PMID 9278503, PMID 16738553, PMID 9205837